Pathway figure: Schematic summary of the molecular mechanisms of HLJ1 in suppressing lung cancer tumourigenesis
Paper: Tumour suppressor HLJ1: A potential diagnostic, preventive and therapeutic target in non-small cell lung cancer. Meng-Feng Tsai, et al. World J Clin Oncol. 2014 Dec 10;5(5):865-873. PMC4259948, F1
Possible Homo sapiens genes, matched automatically to the figure's text: YY1, JUND, STAT1, CCNG2, NPM1, SERPINB1, TFAP2A, SESN2, TXNIP, HMGA2, BCAT1, CD44, CDKN1A, MMP2, CDH1, CALD1

Caption: Schematic summary of the molecular mechanisms of HLJ1 in suppressing lung cancer tumourigenesis. The endogenous transcriptional expression of HLJ1 is the result of the binding of the transcription factors AP1 and YY1 to the gene’s enhancer and promoter regions, respectively. HLJ1 inhibited lung cancer cell proliferation, anchorage-independent growth, cell motility, invasion and tumourigenesis through STAT1/p21WAF1 pathway, HLJ1/NPM1/AP2-α complex, SLUG/E-cadherin pathway and modulated cancer-related genes. DMSO: Dimethyl sulfoxide; AP1: Activating protein 1; GAS: Interferon-gamma activated sequence; CDKN1A: Cyclin-dependent kinase inhibitor 1A; YY1: Yin yang 1; STAT1: Signal transducer and activator of transcription 1; ISGF3G: Interferon-stimulated gene factor 3 gamma; NPM1: Nucleophosmin 1; TFAP2A: Transcription factor AP2 alpha; AP2: Activator protein 2; MMP2: Matrix metalloproteinase-2; SLUG: Snail homologue 2; CDH1: Cadherin 1; CCNG2: Cyclin G2; SERPINB1: Serine proteinase inhibitor B1; SESN2: Sestrin 2; TXNIP: Thioredoxin interacting protein; HMGA2: High-mobility group AT-hook 2; BCAT1: Branched-chain aminotransferase 1; CALD1: Caldesmon 1; E-box: E-box transcription factor binding site.
